MNXR182877: cholesterol ester acylhydrolase

Reaction: cholesterol (MNXM726122) + Fatty acid (MNXM739622) = Cholesterol ester (MNXM740183) + H2O (WATER)
Not balanced or not checked.
Compounds:
- cholesterol (MNXM726122; chebi:16113), C27H46O, charge 0, SMILES CC(C)CCC[C@@H](C)[C@H]1CC[C@H]2[C@@H]3CC=C4C[C@@H](O)CC[C@]4(C)[C@H]3CC[C@]12C
- Fatty acid (MNXM739622; seedM:cpd19000), CHO2*, charge 0, SMILES [*]C(=O)O[H]
- Cholesterol ester (MNXM740183; seedM:cpd01664), C28H45O2*, charge 0, SMILES [*]C(=O)O[C@H]1CC[C@@]2(C)C(=CC[C@H]3[C@@H]4CC[C@H]([C@H](C)CCCC(C)C)[C@@]4(C)CC[C@@H]32)C1
- H2O (WATER; mnx:WATER), H2O, charge 0, SMILES [H]O[H]

The same reaction in each source database:
- ModelSEED rxn39298 (cholesterol ester acylhydrolase): H2O + Cholesterol ester = H+ + Cholesterol + Fatty acid
